EC 2.1.1.307: 8-demethyl-8-(2,3-dimethoxy-alpha-L-rhamnosyl)-tetracenomycin-C 4'-O-methyltransferase

Reaction catalysed:
- 8-demethyl-8-(2,3-di-O-methyl-alpha-L-rhamnosyl)-tetracenomycin C + S-adenosyl-L-methionine = 8-demethyl-8-(2,3,4-tri-O-methyl-alpha-L-rhamnosyl)-tetracenomycin C + S-adenosyl-L-homocysteine + H(+)
Comments:
- The enzyme from the bacterium Streptomyces olivaceus is involved in the biosynthesis of the polyketide elloramycin.
Class: Transferases (EC 2.-.-.-) > Transferring one-carbon groups (EC 2.1.-.-) > Methyltransferases (EC 2.1.1.-)
Rhea reactions: 8-demethyl-8-(2,3-di-O-methyl-alpha-L-rhamnosyl)-tetracenomycin C + S-adenosyl-L-methionine = 8-demethyl-8-(2,3,4-tri-O-methyl-alpha-L-rhamnosyl)-tetracenomycin C + S-adenosyl-L-homocysteine + H(+) (RHEA:41548)
Cofactors recorded on its proteins: Mg(2+) (1)
Pathways recorded on its proteins:
- Antibiotic biosynthesis (1)

Swiss-Prot proteins (1 in 1 organisms):
- Streptomyces olivaceus: elmMIII (Q9AJU0)
